Pathway figure: A potential mechanism by which iMAC, acting as a ppGpp-dependent metabolic switch, induces inviability of V
Paper: Selective and Efficient Elimination of Vibrio cholerae with a Chemical Modulator that Targets Glucose Metabolism. Young Taek Oh, et al. Front Cell Infect Microbiol. 2016;6:156. PMC5111416, F6

Caption: A potential mechanism by which iMAC, acting as a ppGpp-dependent metabolic switch, induces inviability of V. cholerae. In the presence of glucose, V. cholerae normally metabolize glucose by the mixed acid fermentation during early stages. As growth proceeds, the environmental pH decreases as a result of the accumulation of organic acid metabolites. The glucose metabolic pathway then switches to acetoin fermentation to avoid lethal acidification. Previous work demonstrates that intracellular (p)ppGpp has a critical role in this glucose metabolic switch. Here, iMAC is characterized in terms of its potential role in inhibiting the accumulation of intracellular (p)ppGpp. Overall, iMAC successfully prevents the ppGpp-dependent glucose metabolic switch by inhibiting the accumulation of intracellular ppGpp. As a result, cells lose their viability as their environment becomes acidified as a result of uncontrolled organic acid fermentation in glucose-enriched conditions.
